RHEA:35663: a 1,2-diacyl-sn-glycerol + H2O = a 1-acyl-sn-glycerol + a fatty acid + H(+)

Left side:
- a 1,2-diacyl-sn-glycerol [1,2-diacyl-sn-glycerol]: CHEBI:17815; formula C5H6O5R2, charge 0; SMILES [1*]C(=O)OC[C@H](CO)OC([2*])=O
- H2O [water]: CHEBI:15377; formula H2O, charge 0; SMILES O
Right side:
- a 1-acyl-sn-glycerol [1-acyl-sn-glycerol]: CHEBI:64683; formula C4H7O4R, charge 0; SMILES *C(=O)OC[C@@H](O)CO
- a fatty acid [fatty acid anion]: CHEBI:28868; formula CO2R, charge -1; SMILES *C(=O)[O-]
- H(+) [hydron]: CHEBI:15378; formula H, charge 1; SMILES [H+]
Reaction SMILES (left to right): [1*]C(=O)OC[C@H](CO)OC([2*])=O.[H]O[H]>>*C(=O)OC[C@@H](O)CO.*C(=O)[O-].[H+]
Status: approved, chemically balanced.
Gene Ontology function: GO:0120516 diacylglycerol lipase activity
Specific form of: a 1,2-diacylglycerol + H2O = a 1-acylglycerol + a fatty acid + H(+) (RHEA:44712)
General form of 1 reaction(s):
- 1,2-di-(9Z-octadecenoyl)-sn-glycerol + H2O = 1-(9Z-octadecenoyl)-sn-glycerol + (9Z)-octadecenoate + H(+) (RHEA:41219)

Literature: PMID:9442064
